ST6GALNAC3, ST6 (alpha-N-acetyl-neuraminyl-2,3-beta-galactosyl-1,3)-N-acetylgalactosaminide alpha-2,6-sialyltransferase 3 (Homo sapiens)

Lipid-related gene in the LIPID MAPS Proteome Database (LMP005046). Gene ID 256435. UniProt Q8NDV1.

Synonyms: PRO7177; SIAT7C; ST6GALNACIII; STY
Alternate names: alpha-N-acetylgalactosaminide alpha-2,6-sialyltransferase 3; SIAT7-C; ST6GALNAC III; sialyltransferase 7C; GalNAc alpha-2,6-sialyltransferase III; alpha-N-acetylgalactosaminide alpha-2,6-sialyltransferase III; ST6 (alpha-N-acetyl-neuraminyl-2,3-beta-galactosyl-1,3)-N-acetylgalactosaminide alpha-2,6-sialyltran; sialyltransferase 7 ((alpha-N-acetylneuraminyl-2,3-beta-galactosyl-1,3)-N-acetyl galactosaminide alpha-2,6-sialyltransferase) C
Map Location: 1p31.1
EC Number: 2.4.99.-
Summary: ST6GALNAC3 belongs to a family of sialyltransferases that transfer sialic acids from CMP-sialic acid to terminal positions of carbohydrate groups in glycoproteins and glycolipids (Lee et al., 1999 [PubMed 10207017]).[supplied by OMIM, Mar 2008]
Catalytic Activity: CMP-N-acetylneuraminate + alpha-N- acetylneuraminyl-2,3-beta-D-galactosyl-1,3-(N-acetyl-D- galactosaminyl)-glycoprotein = CMP + alpha-N-acetylneuraminyl-2,3- beta-D-galactosyl-(2,6-alpha-N-acetylneuraminyl)-(N-acetyl-D- galactosaminyl)-glycoprotein.
Function: Involved in the biosynthesis of ganglioside GD1A from GM1B. Transfers CMP-NeuAc with an alpha-2,6-linkage to GalNAc residue on NeuAc-alpha-2,3-Gal-beta-1,3-GalNAc of glycoproteins and glycolipids. ST6GalNAcIII prefers glycolipids to glycoproteins (By similarity).
Pathway: Protein modification; protein glycosylation.
Similarity: Belongs to the glycosyltransferase 29 family.
Subcellular Location: Golgi apparatus membrane ; Single-pass type II membrane protein .
Reactome pathways: O-linked glycosylation; O-linked glycosylation of mucins; Sialic acid metabolism; Termination of O-glycan biosynthesis
GO function: sialyltransferase activity (IDA)
GO process: glycoprotein metabolic process (IDA); glycosphingolipid metabolic process (IDA); glycosylceramide metabolic process (IDA); protein glycosylation (IEA); sialylation (IDA)
GO component: Golgi apparatus (IEA); integral component of membrane (IEA)
Domains: Glycosyl transferase, family 29